Pathway figure: Wnt signaling, de novo lipogenesis, adipogenesis and ectopic fat
Paper: Wnt signaling, de novo lipogenesis, adipogenesis and ectopic fat. Kangxing Song, et al. Oncotarget. 2014 Nov;5(22):11000-11003. PMC4294374, F1
Possible Homo sapiens genes, matched automatically to the figure's text: IGF1, PCSK9, LRP6, LDLR, MTOR, TG

Caption: LRP6 forms a complex with LDLR and other proteins of endocytic machinery involved in LDL uptake. It also inhibits IGF1-IGF1R dependent activation of AKT/SREBP pathway and inhibits DNL and PPARγ-dependent adipogenesis. DNL; De novo lipogenesis.
